Gene regulation in fatty acid metabolism pathways by GFIPO compared to WEGG
Metabolic Dysfunction-Associated Steatotic Liver Disease in a Dish: Human Precision-Cut Liver Slices as a Platform for Drug Screening and Interventions. Mei Li, et al. Nutrients. 2024 Mar;16(5). PMC10934612, F3

Gene regulation in fatty acid metabolism pathways by GFIPO compared to WEGG. (A–D) Up-regulated (in red) or down-regulated (in green) DEGs associated with fatty acid metabolism induced by GFIPO compared to WEGG at 24 h (A), 48 h (B), 72 h (C), and 96 h (D) of incubation

Text mining of the figure suggests these Homo sapiens genes: ACACA, FASN, LPA, ADA, CAT, TG, LIPE, CIDEA, APOB, GPAT4, MTTP
